NAD+ + (S)-Malic acid = NADH + Pyruvic acid + CO2 ( Pyruvate metabolism )
Source: INOH, through Pathway Commons. Organism: Homo sapiens.
Genes (3): ME1, ME2, ME3
Small molecules (3): (S)-Malic acid; Pyruvic acid; carbon dioxide
These relations were computed from reaction records, so a cited paper may support only one of the underlying steps. Where INOH names a whole class, such as kinases, every member is listed, tested or not.

Relations between its molecules:
Each of Pyruvic acid, (S)-Malic acid is consumed under control of ME1, ME2, ME3.
Pyruvic acid is used to produce (S)-Malic acid.
(S)-Malic acid is used to produce Pyruvic acid.
Each of ME1, ME2, ME3 controls production of (S)-Malic acid, Pyruvic acid.
Pyruvic acid reacts with carbon dioxide.